Possible Homo sapiens genes, matched automatically to the figure's text: WEE2, CD4, IRF3, EGFR, CGAS, AR, MTOR

Caption: Rational combinations of PARPi with other targeted agents. Hypothesis-driven combinations with PARP inhibitors are summarized; (A) combinations of PARPi with other compounds targeting alternatives DDR nodes aim to maximize accumulation DNA damage during G1 and S phases of the cell cycle, together with preventing its repair during G2 by minimizing the time to repair. This would lead to accumulation of DNA damage during mitosis and cell death. (B) Combinations with drugs targeting other biological pathways which have been shown to be modulated and/or to modulate HRR function, such as the PI3K/AKT pathway, RAS, VEGFR, and AR signalling pathways. (C) Rationale for developing PARPi-immunotherapy combinations; defects in DDR might increase genomic instability, leading to accumulation of mutations and, putatively, increased neoantigen production and T-cell activation. An alternative hypothesis supporting PARPi-immunotherapy combinations is the accumulation of cytosolic DNA induced by DDR defects, which would activate the innate immune system through the cGAS-STING pathway, inducing interferon-mediated response. This pro-inflammatory cascade would result in activation of NK cells and macrophages and the infiltration, proliferation and antitumour response of CD4+ and CD8+ T cells into the tumour. Paradoxically, the STING pathway also activates the expression of PD-L1 in tumour cells, therefore limiting the cytotoxic immune response, but potentially rendering the tumour sensitive to PD-L1 blockade (DC, dendritic cell; M∅, macrophage; NK, natural killer cell; Treg, regulatory T cell).
Paper: A decade of clinical development of PARP inhibitors in perspective. J Mateo, et al. Ann Oncol. 2019 Sep;30(9):1437-1447. PMC6771225, Figure 3
Pathway figure: Rational combinations of PARPi with other targeted agents
